Caption: Synthesis pathway of citronellal and citronellol. The clustering heat map shows the rOAV values of different varieties. The question mark indicates that this step lacks enzyme characterization
Paper: HS–SPME combined with GC–MS and GC–O for characterization of key aroma-active compounds in fruity and grassy peppers (Capsicum chinense Jacq.). Qingyun Shan, et al. Food Chem X. 2024 Dec 30;24(NA). PMC11585830, F3
Pathway figure: Synthesis pathway of citronellal and citronellol
